Regulated operon: purEKBCSQLFMNHD
Species: Bacillus subtilis 168
Database: DBTBS 4.1

Genes; Synonyms; Direction; Genome position; function, COG ID and conserved groups, where given
purE; +; 698612..699100; COG0041F; purE-BAC purE-STA purE-STR x1273-CLO
purK; +; 699093..700235; COG0026F
purB; +; 700232..701527; COG0015F; purB-STR
purC; +; 701601..702326; COG0152F; purC-BAC purC-STR
purS; yexA; +; 702319..702573; COG1828F
purQ; +; 702570..703253; COG0047F
purL; +; 703237..705465; COG0046F; x0046-STR
purF; purB; +; 705441..706871; COG0034F; purB-STR
purM; +; 706973..708013; COG0150F; purM-BAC purM-STR
purN; +; 708010..708597; COG0299F
purH; purJ; +; 708594..710132; COG0138F; purH-BAC purH-STA purH-STR
purD; +; 710148..711416; COG0151F; purD-BAC purD-STA purD-STR
Operon evidence: S1 nuclease mapping of 3' end (transcript ends at the T at position 710789); Northern blotting (12.8 kb transcript). About half of the transcripts terminate at the stemloop structure downstream of purF. S1 nuclease and reporter gene experiments showed that guanine can cause transcriptional termination 195 bp downstream of the transcription start site at the antiterminator structure in front of purE. Repression by adenine is mediated by PurR.
Reference: Ebbole DJ & Zalkin H (1987), Ebbole DJ & Zalkin H: Genetics and biotechnology of Bacilli, vol.2 pp.51-55 (1988), Ebbole DJ & Zalkin H (1989), Yoshida K, et al. (2003)
Comments:
Binding factor
Regulation; Location; Absolute position; Binding seq.(cis-element); Experimental evidence
PurR; Negative; -91:-28; 698279..698342; AATTGATCTAAAACACGAACATTAGTAGAATGAATTTTTGTATCGTTCGATAATATCGTTGACA
Ebbole DJ & Zalkin H (1987): S1 Ebbole DJ & Zalkin H (1989): RG Ebbole DJ & Zalkin H (1989): DP RG GS FT Saxild HH & Nygaard P (1991): Enzyme activity measurement Weng M, et al. (1995): GS FT DB DP RG Shin BS, et al. (1997): GS FT SDM Weng M & Zalkin H (2000): DB RG GS Saxild HH, et al. (2001): HM RG Bera AK, et al. (2003): GS DP, ultracentrifugation Xuan J, et al. (2005): GS SDM RG Qian J, et al. (2006): Classical genetics
SigA; Promoter; -45:+20; 698325..698389; TCGATAATATCGTTGACATTATCCATGTCCGTTGTTAAGATAAACATGAAATCAAAACACGACCT
Ebbole DJ & Zalkin H (1987): S1 PE
Terminator sequence; Absolute position; Position from stop codon; Free energy [kcal/mol]
Downstream of
CGATACATGTACCATGCCCGGTTTGTATTGCTTCCTCATAAGTGCAATGCAGAGCGGGTATTTTTTATTTTCTGA >>>>>>>>>>>>>>>>>>>>> <<<<<<<<<<<<<<<<<<<
purE
TGAAAAATGACATAAAGGCAGCGCAGTTCGGCTGCCTTTCTCTTTCTGCCC >>>>>> <<<<<<
purF
GAAAACCCGCAGAATAGCTGCGGGTTTTTTGTTATCAAA >>>>>>> <<<<<<<
purD
